Pathway: phosphatidylglycerol biosynthesis
Organism: Escherichia coli O157:H7

Class: Phospholipid metabolism

Sub-pathway: phosphatidylglycerol from CDP-diacylglycerol
Step 1 of 2: CDP-diacylglycerol--glycerol-3-phosphate 3-phosphatidyltransferase, gene pgsA (Z3000), UniProt P0ABG0, EC 2.7.8.5
  a CDP-1,2-diacyl-sn-glycerol + sn-glycerol 3-phosphate = a 1,2-diacyl-sn-glycero-3-phospho-(1'-sn-glycero-3'-phosphate) + CMP + H(+) [RHEA:12593]
  Location: Cell inner membrane; Multi-pass membrane protein
  Evidence for the pathway: by sequence model
Step 2 of 2: Phosphatidylglycerophosphatase B, gene pgpB (Z2529), UniProt P0A925, EC 3.1.3.27, 3.6.1.75, 3.1.3.4, 3.6.1.27
  a 1,2-diacyl-sn-glycero-3-phospho-(1'-sn-glycero-3'-phosphate) + H2O = a 1,2-diacyl-sn-glycero-3-phospho-(1'-sn-glycerol) + phosphate [RHEA:33751]
  a 1,2-diacyl-sn-glycerol 3-diphosphate + H2O = a 1,2-diacyl-sn-glycero-3-phosphate + phosphate + H(+) [RHEA:27449]
  a 1,2-diacyl-sn-glycero-3-phosphate + H2O = a 1,2-diacyl-sn-glycerol + phosphate [RHEA:27429]
  di-trans,octa-cis-undecaprenyl diphosphate + H2O = di-trans,octa-cis-undecaprenyl phosphate + phosphate + H(+) [RHEA:28094]
  Location: Cell inner membrane; Multi-pass membrane protein. Cell outer membrane; Multi-pass membrane protein
  Function: Catalyzes the dephosphorylation of diacylglycerol diphosphate (DGPP) to phosphatidate (PA) and the subsequent dephosphorylation of PA to diacylglycerol (DAG). Also has undecaprenyl pyrophosphate phosphatase activity, required for the biosynthesis of the lipid carrier undecaprenyl phosphate. Can also use lysophosphatidic acid (LPA) and phosphatidylglycerophosphate as substrates. The pattern of activities varies according to subcellular location, PGP phosphatase activity is higher in the cytoplasmic membrane, whereas PA and LPA phosphatase activities are higher in the outer membrane. Activity is independent of a divalent cation ion and insensitive to inhibition by N-ethylmaleimide (By similarity).
